Organism: Shewanella amazonensis SB2B
Source: RegPrecise 3
Regulator type: RNA regulatory element
Size: 8 genes in 1 operons
Method: comparative genomics reconstruction; positions are relative to the first gene's start codon

Regulated operons:
Operon moaA-moaB-moaC-moaD-moaE-modA-modB-modC
  Element: CAATGACGGTTCTCC... at -79 (score 89.3)
  moaA (Sama_3524): Molybdenum cofactor biosynthesis protein MoaA
  moaB (Sama_3525): Molybdenum cofactor biosynthesis protein MoaB
  moaC (Sama_3526): Molybdenum cofactor biosynthesis protein MoaC
  moaD (Sama_3527): Molybdenum cofactor biosynthesis protein MoaD
  moaE (Sama_3528): Molybdenum cofactor biosynthesis protein MoaE
  modA (Sama_3529): Molybdenum ABC transporter, periplasmic molybdenum-binding protein ModA (TC 3.A.1.8.1)
  modB (Sama_3530): Molybdenum ABC transporter, permease protein (TC 3.A.1.8.1)
  modC (Sama_3531): Molybdenum ABC transporter, ATP-binding protein (TC 3.A.1.8.1)

Regulon: MOCO_RNA_motif regulon
Biological process: Molybdopterin biosynthesis; Molybdenum homeostasis
Effector: Molybdenum
Regulator family: RF01055
Regulog: MOCO_RNA_motif - Shewanellaceae
